Effect of autophagy modulation on HIV-1 infection
The Interplay of HIV and Autophagy in Early Infection. Romina Cabrera-Rodríguez, et al. Front Microbiol. 2021;12:661446. PMC8113651, FIGURE 2

Effect of autophagy modulation on HIV-1 infection. Cell scheme summarizing the autophagy modulatory effect on HIV-1 viral life cycle (early steps: viral entry and infection; late steps: viral replication). (A) This panel shows that chemical inhibitors of autophagy and associated factors could activate (factors indicated in green boxes) or prevent (factors indicated in pink boxes) early HIV- 1 infection (left), or promote viral replication (right). (B) This panel shows the effect of mutants of autophagy associated factors, or specific RNAi or CRISPR/Cas editing acting on autophagy-associated genes in HIV-1 early infection or viral replication. Autophagic factors that activate HIV-1 infection or replication are indicated in green boxes, whereas factors inhibiting HIV-1 are indicated in pink boxes. Arrow colors represent the reported positive (green) and negative (red) effects on the different steps of the viral life cycle, with dotted arrows signaling the HIV-1 activation pathway. This figure supports the information summarized in . Cell schemes were created with BioRender.com.

Text mining of the figure suggests these Homo sapiens genes: CD4, HDAC6, ATG5, ATG12, ATG16L2, ATG7, BECN1, ULK1, LAPTM5, CLN3, PIK3R4, PIP5K1A, ARF6
